Organism: Geobacter metallireducens GS-15
Source: RegPrecise 3
Regulator type: Transcription factor
Regulation mode: repressor
Size: 6 genes in 2 operons
Method: comparative genomics reconstruction; positions are relative to the first gene's start codon

Regulated operons:
Operon bioB-bioD-bioA
  Site: TTGTTAACC-(14)-AGTTGACAA at -75 (score 7.9)
  bioB (Gmet_1582): Biotin synthase (EC 2.8.1.6)
  bioD (Gmet_1581): Dethiobiotin synthetase (EC 6.3.3.3)
  bioA (Gmet_1580): Adenosylmethionine-8-amino-7-oxononanoate aminotransferase (EC 2.6.1.62)
Operon bioF-bioH-bioC
  Site: TTGTCAACC-(14)-GGTTGACGA at -65 (score 8.4)
  bioF (Gmet_0842): 8-amino-7-oxononanoate synthase (EC 2.3.1.47)
  bioH (Gmet_0843): Biotin synthesis protein bioH
  bioC (Gmet_0844): Biotin synthesis protein bioC

Regulon: BirA regulon
Biological process: Biotin biosynthesis
Effector: Biotin
Regulator family: BirA
Regulator locus tag: Gmet_1987
Regulog: BirA - Desulfuromonadales
